Organism: Homo sapiens
Type: enzyme
EC: 2.8.2.1
Location: Cytoplasm
General function: Involved in sulfotransferase activity
Specific function: Sulfotransferase that utilizes 3'-phospho-5'-adenylyl sulfate (PAPS) as sulfonate donor to catalyze the sulfate conjugation of phenolic monoamines (neurotransmitters such as dopamine, norepinephrine and serotonin) and phenolic and catechol drugs.
Domains: Sulfotransfer_1 (PF00685)

Reactions:
reaction R01242 (experimental data)

Associated metabolites:
Phosphoadenosine phosphosulfate; Adenosine 3',5'-diphosphate; Pyrocatechol; Phenol; Dopamine 4-sulfate; Dopamine 3-O-sulfate; Phenol sulphate

Pathways:
Acetaminophen Metabolism Pathway (SMP00640); Chemical carcinogenesis - DNA adducts (map05204); Sulfur metabolism (map00920)

Gene Ontology:
Biological process: activation of signaling protein activity involved in unfolded protein response; xenobiotic metabolic process; steroid metabolic process; catecholamine metabolic process; 3'-phosphoadenosine 5'-phosphosulfate metabolic process; flavonoid metabolic process; sulfation
Cellular component: cytosol
Function: catalytic activity; transferase activity; transferase activity, transferring sulfur-containing groups; sulfotransferase activity
Molecular function: aryl sulfotransferase activity

References:
PMID 14702039, PMID 15489334, PMID 8363592, PMID 7695643, PMID 8093002, PMID 8187949, PMID 7802665, PMID 8117269, PMID 7695637, PMID 7961757, PMID 7829089, PMID 10543947

Protein: Sulfotransferase 1A3/1A4 (gene SULT1A3, UniProt P50224, HMDBP00356, locus 16p11.2); also called Aryl sulfotransferase 1A3/1A4, Catecholamine-sulfating phenol sulfotransferase, HAST3, M-PST, Monoamine-sulfating phenol sulfotransferase, Placental estrogen sulfotransferase, ST1A3/ST1A4, Sulfotransferase, monoamine-preferring, TL-PST, Thermolabile phenol sulfotransferase